Possible Homo sapiens genes, matched automatically to the figure's text: IL7R, JAK3, PTEN, PDK1, JAK1, MTOR, BCL2

Caption: Kinase signalling pathway. In normal cells IL7 binds to its receptor IL7R. This interaction induces phosphorylation of Janus kinase 1 (JAK1) and JAK3 and activation of signal transducer and activation of transcription (STAT5) proteins. Phosphorylated STAT5, dimerizes and translocates into the nucleus and regulates the transcription of several genes, including the antiapoptotic BCL-2, BCL-XL, and MCL1. Growth factors bind to receptor tyrosine kinase (RTK), which trigger the activation of phosphatidylinositol-3 kinase (PI3K). PI3K phosphorylates phosphatidylinositol-3,4 bisphosphate (PIP2) into phosphatidylinositol-3,4, 5 trisphosphate (PIP3). PIP3 recruits the phosphoinositide-dependent kinase-1 (PDK-1) and the serine/threonine kinase (AKT) to the cell membrane, where they activate downstream effectors including the mammalian target of rapamycin (mTOR). Among its activities, mTOR induces the expression of the antiapoptotic protein MCL1. Phosphatase and tensin homolog (PTEN) are responsible for PIP3 dephosphorilation. In leukemic cells activating mutations in the IL7R-JAK-STAT pathway mediate steroid resistance, thus JAK1/2 inhibitors (ruxolitinib) could reverse glucocorticoid resistance. Activating mutations of PI3K and AKT are rare, while loss of PTEN is frequent in T-ALL. This leads to loss of negative control and persistent “on” status of AKT-mTOR signaling. Selective PI3K inhibitor (AS605240), dual PI3K-mTOR inhibitor (BEZ235), panPI3K inhibitor (BKM12), AKT inhibitor (MK2206), and mTOR inhibitors (PP242, AZD8055 and OSI027) act at different stages of this signaling pathway and may restore apoptosis in T-ALL cells. Hyperexpression (+++) of the antiapoptotic proteins BCL2 and MCL1 is counteracted by venetoclax or Mcl-1 inhibitors S63845, respectively. Black arrows show signal transduction. Red arrows show inhibition.
Paper: Strategies to Overcome Resistance Mechanisms in T-Cell Acute Lymphoblastic Leukemia. Elena Follini, et al. Int J Mol Sci. 2019 Jun;20(12):3021. PMC6627878, F2
Pathway figure: Kinase signalling pathway
